Glutathione metabolism in Cricetulus griseus
Subsystem of iCHOv1_DG44, a genome-scale metabolic model of Cricetulus griseus. It holds 5 reactions and 2 genes.
The model file names no subsystems; reactions are grouped by the subsystem or pathway that their identifiers have in BiGG, VMH, KEGG or MetaCyc, so a group may be only a fragment of its pathway.

reaction | equation | compartment | EC | gene rule | PMID
Glutathione transport into mitochondria | ATP [cytosol] + Reduced glutathione [cytosol] + H2O [cytosol] -> ADP [cytosol] + Reduced glutathione [mitochondria] + H+ [cytosol] + Phosphate [cytosol] | several | - | - | -
Glutathione hydralase (periplasmic) | Reduced glutathione + H2O -> Cys Gly + L-Glutamate | cytosol | 3.4.19.13 | - | -
(5-L-Glutamyl)-L-amino-acid 5-glutamyltransferase (cyclizing) Glutathione metabolism EC:2.3.2.4 | Gamma-L-Glutamyl-L-cysteine -> 5-Oxoproline + L-Cysteine | cytosol | 2.3.2.4 | - | -
Gamma-glutamylcyclotransferase | 5 L Glutamyl L alanine [extracellular space] -> 5-Oxoproline [cytosol] + L-Alanine [cytosol] | several | - | Ggct | -
G-glutamyltransferase (e) | L-Alanine [cytosol] + Reduced glutathione [cytosol] -> Cys Gly [extracellular space] + 5 L Glutamyl L alanine [extracellular space] | several | - | Ggt1 | -